A KEGG ortholog group

Reactions catalysed
  Coenzyme B + 2-(Methylthio)ethanesulfonate <=> Coenzyme M 7-mercaptoheptanoylthreonine-phosphate heterodisulfide + Methane (R04541)

Pathways
  Methane metabolism (map00680)
  Metabolic pathways (map01100)
  Microbial metabolism in diverse environments (map01120)
  Carbon metabolism (map01200)

Modules
  Methanogenesis, methanol => methane (M00356)
  Methanogenesis, acetate => methane (M00357)
  Methanogenesis, methylamine/dimethylamine/trimethylamine => methane (M00563)
  Methanogenesis, CO2 => methane (M00567)

Functional classification
  Enzymes > 2. Transferases > 2.8  Transferring sulfur-containing groups > 2.8.4  Transferring alkylthio groups > 2.8.4.1  coenzyme-B sulfoethylthiotransferase

Name of this ortholog: methyl-coenzyme M reductase alpha subunit
KEGG ortholog K00399
Symbol: mcrA
EC: 2.8.4.1

Cross-references
  GO: 0050524

References
  Ermler U et al. Crystal structure of methyl-coenzyme M reductase: the key enzyme of biological methane formation. Science 278:1457-62 (1997) PMID:9367957
